Effects of ADPN on metabolism in peripheral organs and related signaling pathways
Adiponectin as a potential mediator of the pro-cognitive effects of physical exercise on Alzheimer’s disease. Hui-Hui Guo, et al. Neural Regen Res. 2026 Jan;21(1). PMC12094572, F1

The effects of ADPN on metabolism in peripheral organs and related signaling pathways.ADPN has regulatory effects on glucolipid metabolism, insulin resistance, and anti-inflammatory effects. It is secreted from adipocytes to blood vessels and then circulated to the brain, liver, kidney, heart, and skeletal muscle. ADPN exerts vascular protective effects via stimulation of the PPARγ pathway, eNOS activation, and AMPK pathways and inhibits inflammatory responses by activating the NF-κB pathway, the IL-6-STAT3 signaling pathway, and some inflammatory factors, such as TNF-α and IL-10. In addition, ADPN targets regulate brain energy metabolism as well as glucose and lipid metabolism through the AMPK pathway, PPARα pathway, P38 MAPK pathway, ceramide pathway, IRS pathway, and insulin/IGF1-PI3K pathway. They also affect skeletal muscle functions through the AdipoR-APPL1, Ca2+-CAMKK2, SIRT1-PGC-1α, and APPL1-PKCζ-PP2A pathways. Created with BioRender.com. ACC: Acetyl-CoA carboxylase; AdipoR1/2: adiponectin receptor 1 and adiponectin receptor 2; AdipoRs: AdipoR1 and AdipoR2; ADPN: adiponectin; AKT: serine/threonine kinase (also called protein kinase B); AMPK: Adenosine monophosphate (AMP)-activated protein kinase; APPL1: adaptor protein containing pleckstrin homology domain, phosphotyrosine binding domain and leucine zipper motif; cAMP: cyclic adenosine monophosphate; eNOS: endothelial nitric oxide synthase; FoxO1: forkhead box O1; IGF-1: Insulin-like growth factor 1; IL-8/IL-10: interleukin-8/10; iNOS: inducible nitric oxide synthase; IRS-1/IRS-2: insulin receptor substrate-1/2; LKB1: live kinase B1; NF-κB: nuclear factor kappa-B; p38MAPK: p38 mitogen-activated protein kinase; PGC-1α: peroxisome proliferator-activated receptor-gamma coactivator-1alpha; PI3K: phosphatidylinositol-3-kinase; PKA: protein kinase A; PKCζ: protein kinase C ζ; PPARα: peroxisome proliferator-activated receptor α; PPARγ: peroxisome proliferator-activated receptor-γ; S1P: sphingosine 1-phosphate; SREBP/SREBP-c1: sterol regulatory element-binding protein/-c1; SREBP2: sterol regulatory element-binding protein 2; STAT3: signal transducer and activator of transcription 3; TLR4: Toll-like receptor 4; TNFα: tumor necrosis factor α

Candidate Homo sapiens genes, from OCR of the figure and alias matching: IL15, FOXO1, ADIPOR1
